Organism: Homo sapiens
Source: CORUM
Cell line: Cos-1 cells
Purification: colocalization by immunostaining
Reference: PMID 8670870

Subunits (2):
- NCOA2 (nuclear receptor coactivator 2): Nuclear receptor coactivator 2
- PGR (progesterone receptor): Progesterone receptor

Complex: NCOA2-PGR complex
NCOA2 (TIF2) expression increased AF-2/agonist-mediated transactivation by the progesterone (PR) receptor.
Functions: nucleus; response to progesterone; cellular response to hormone stimulus; positive regulation of DNA-templated transcription
Drugs: Using HeLa and COS-1 cells, it was shown that mifepristone (RU486) inhibits the formation and transactivation activity of the NCOA2-PGR complex (PMID: 8670870). The non-FDA approved drug promegestone (R5020) increases formation and transactivation activity of the NCOA2-PGR complex.
